Automatic matches of the figure's words to Homo sapiens gene names (unchecked): TGFB1, TGFB2, TGFBR2, TGFBR3, TGFBR1, TGFB3, P2RY6

Caption: Proposed pathway for the cell restitution induced by UDP/TGF-β signalling. UDP released from wounded cells affects neighbouring cells to induce de novo synthesis of TGF-β through activation of the P2Y6 receptor. Up-regulated P2Y6 receptors promote UDP-induced responses (positive-feedback loop). UDP and TGF-β cooperate with each other to induce migration and contribute to the intestinal epithelial wound healing.
Paper: UDP induces intestinal epithelial migration via the P2Y6 receptor. Tatsuro Nakamura, et al. Br J Pharmacol. 2013 Oct;170(4):883-892. PMC3799601, F8
Pathway figure: Proposed pathway for the cell restitution induced by UDP/TGFB signalling
